MNXR109577: 1,4-dichlorobenzene,NADH:oxygen oxidoreductase (1,2-hydroxylating)

Reaction: NADH (MNXM10) + H(+) (MNXM1) + 1,4-dichlorobenzene (MNXM4219) + O2 (MNXM735438) = 3,6-dichloro-cis-cyclohexa-3,5-diene-1,2-diol (MNXM36140) + NAD(+) (MNXM8)
Mass and charge balanced.
Compounds:
- NADH (MNXM10; chebi:57945), C21H27N7O14P2, charge -2, SMILES NC(=O)C1=CN([C@@H]2O[C@H](COP(=O)([O-])OP(=O)([O-])OC[C@H]3O[C@@H](N4C=NC5=C4N=CN=C5N)[C@H](O)[C@@H]3O)[C@@H](O)[C@H]2O)C=CC1
- H(+) (MNXM1; mnx:PROTON), H, charge 1, SMILES [H+]
- 1,4-dichlorobenzene (MNXM4219; chebi:28618), C6H4Cl2, charge 0, SMILES ClC1=CC=C(Cl)C=C1
- O2 (MNXM735438; chebi:15379), O2, charge 0, SMILES O=O
- 3,6-dichloro-cis-cyclohexa-3,5-diene-1,2-diol (MNXM36140; chebi:28957), C6H6Cl2O2, charge 0, SMILES O[C@@H]1C(Cl)=CC=C(Cl)[C@@H]1O
- NAD(+) (MNXM8; chebi:57540), C21H26N7O14P2, charge -1, SMILES NC(=O)C1=CC=C[N+]([C@@H]2O[C@H](COP(=O)([O-])OP(=O)([O-])OC[C@H]3O[C@@H](N4C=NC5=C4N=CN=C5N)[C@H](O)[C@@H]3O)[C@@H](O)[C@H]2O)=C1
EC numbers: 1.14.12.-; 1.14.12.26 (chlorobenzene dioxygenase)

The same reaction in each source database:
- KEGG R05429 (1,4-dichlorobenzene,NADH:oxygen oxidoreductase (1,2-hydroxylating)): 1,4-Dichlorobenzene + Oxygen + NADH + H+ <=> 3,6-Dichloro-cis-1,2-dihydroxycyclohexa-3,5-diene + NAD+
- MetaCyc DIOXYXANFL-RXN: 1,4-dichlorobenzene + dioxygen + NADH + H+ => (1R,2S)-3,6-dichlorocyclohexa-3,5-diene-1,2-diol + NAD+
- ModelSEED rxn03729 (R05429): NADH + O2 + H+ + p-Dichlorobenzene = NAD + 3,6-Dichloro-cis-1,2-dihydroxycyclohexa-3,5-diene
